Aurora A signaling

Organism: Homo sapiens
Source: NCI-Nature Pathway Interaction Database aurora_a_pathway

Outcomes:
- G2/M transition of mitotic cell cycle: activators (+): Aurora A/BRCA1
- spindle assembly: activators (+): Aurora A/TACC1/TRAP/chTOG
- mRNA polyadenylation: activators (+): Aurora A/CPEB
- proteasomal ubiquitin-dependent protein catabolic process: activators (+): Aurora A (AURKA) {ubiquitinylated lysine}
- proteasomal ubiquitin-dependent protein catabolic process: activators (+): mitotic anaphase
- G2/M transition checkpoint: activators (+): Ajuba/Aurora A
- centrosome duplication: activators (+): PAK1/Aurora A
- negative regulation of DNA binding: activators (+): p53 (TP53) {inactive, O-phospho-L-serine at 215}
- protein catabolic process: activators (+): mitosis
- protein catabolic process: activators (+): Aurora A/PP2A {inactive}
- protein catabolic process: activators (+): p53 (TP53) {ubiquitinylated lysine, O-phospho-L-serine at 315}
- protein catabolic process: activators (+): HURP (DLGAP5)
- protein catabolic process: activators (+): Aurora A/Antizyme1
- regulation of centrosome cycle: activators (+): NDEL1/TACC3

Steps (the source gives no order; links and order are inferred where one step's product is used by another):

Step 1.
Inputs: Aurora A (AURKA)
Outputs: Aurora A (AURKA) {O-phospho-L-serine at 51, O-phospho-L-threonine at 288}
Enzyme or catalyst: PKA (PRKACA) {active}
Evidence (PubMed): 11039908
Leads to: step 2

Step 2. Complex assembly
Inputs: PP2A (PPP2R5D) + Aurora A (AURKA) {O-phospho-L-serine at 51, O-phospho-L-threonine at 288}
Outputs: Aurora A/PP2A {inactive} [centrosome]
Where:
  Aurora A/PP2A {inactive} = complex of Aurora A (AURKA), PP2A (PPP2R5D)
Evidence (PubMed): 12082625, 11039908, 17229885
Leads to: protein catabolic process

Step 3.
Inputs: p53 (TP53)
Outputs: p53 (TP53) {inactive, O-phospho-L-serine at 215} + p53 (TP53) {O-phospho-L-serine at 315}
Enzyme or catalyst: Aurora A (AURKA)
Evidence (PubMed): 14702041, 15469940
Leads to: step 4, negative regulation of DNA binding

Step 4.
Inputs: p53 (TP53) {O-phospho-L-serine at 315}
Outputs: p53 (TP53) {ubiquitinylated lysine, O-phospho-L-serine at 315}
Enzyme or catalyst: MDM2
Evidence (PubMed): 14702041
Leads to: protein catabolic process

Step 5. Complex assembly
Inputs: GIT1 + PAK1 + betaPIX (ARHGEF7)
Outputs: GIT1/betaPIX/PAK1 [centrosome]
Where:
  GIT1/betaPIX/PAK1 = complex of GIT1 {O-phospho-L-serine at 517}, betaPIX (ARHGEF7) {O-phospho-L-serine at 525, O-phospho-L-threonine at 526}, PAK1 {active, O-phospho-L-serine at 20, O-phospho-L-threonine at 422}
Evidence (PubMed): 16246726
Leads to: step 6

Step 6. Complex assembly
Inputs: GIT1/betaPIX/PAK1 [centrosome] + Aurora A (AURKA)
Outputs: PAK1/Aurora A [centrosome] + GIT1/betaPIX
Where:
  PAK1/Aurora A = complex of Aurora A (AURKA) {active, O-phospho-L-threonine at 288, O-phospho-L-serine at 342}, PAK1 {active, O-phospho-L-serine at 20, O-phospho-L-threonine at 422}
  GIT1/betaPIX = complex of GIT1, betaPIX (ARHGEF7) {O-phospho-L-serine at 525, O-phospho-L-threonine at 526}
Evidence (PubMed): 16246726
Leads to: centrosome duplication

Step 7.
Inputs: CENP-A (CENPA)
Outputs: CENP-A (CENPA) {O-phospho-L-serine at 7}
Enzyme or catalyst: Aurora A (AURKA)
Evidence (PubMed): 11756469, 14667408
Leads to: step 8

Step 8.
Inputs: CENP-A (CENPA) {O-phospho-L-serine at 7}
Outputs: CENP-A (CENPA) {active, O-phospho-L-serine at 7}
Enzyme or catalyst: Aurora B (AURKB)
Evidence (PubMed): 11756469, 14667408
Leads to: step 9

Step 9. Transport
Inputs: Aurora B (AURKB)
Outputs: Aurora B (AURKB) [inner kinetochore of condensed chromosome]
Enzyme or catalyst: CENP-A (CENPA) {active, O-phospho-L-serine at 7}
Activators (+): the process mitotic prometaphase
Evidence (PubMed): 11756469, 14667408

Step 10.
Inputs: APC/C
Outputs: APC/C {active}
Enzyme or catalyst: HCDH1 (FZR1)
Evidence (PubMed): 12023018, 12208850
Leads to: step 11

Step 11.
Inputs: Aurora A (AURKA)
Outputs: Aurora A (AURKA) {ubiquitinylated lysine}
Enzyme or catalyst: APC/C {active}
Evidence (PubMed): 12023018, 12208850
Leads to: proteasomal ubiquitin-dependent protein catabolic process

Step 12. Complex assembly
Inputs: Importin alpha/Importin beta/TPX2
Outputs: TPX2 [microtubule]
Enzyme or catalyst: Ran GTPase
Where:
  Importin alpha/Importin beta/TPX2 = complex of Importin alpha (KPNA1), Importin beta (KPNB1), TPX2
Evidence (PubMed): 12577065, 11163242, 14600264
Leads to: step 13

Step 13. Complex assembly
Inputs: Aurora A (AURKA) {active, O-phospho-L-threonine at 288} [spindle pole] + TPX2 [microtubule]
Outputs: Aurora A/TPX2 [spindle pole]
Where:
  Aurora A/TPX2 = complex of TPX2 {O-phospho-L-serine}, Aurora A (AURKA) {active, O-phospho-L-threonine at 288}
Evidence (PubMed): 14580337, 12577065, 12177045

Step 14. Complex assembly
Inputs: Aurora A (AURKA) + TRAP (TDRD7) + chTOG (CKAP5) + TACC1
Outputs: Aurora A/TACC1/TRAP/chTOG [centrosome]
Where:
  Aurora A/TACC1/TRAP/chTOG = complex of Aurora A (AURKA), TACC1, TRAP (TDRD7), chTOG (CKAP5)
Evidence (PubMed): 14603251
Leads to: spindle assembly

Step 15. Complex assembly
Inputs: BRCA1 + Aurora A (AURKA)
Outputs: Aurora A/BRCA1
Activators (+): the process mitosis
Where:
  Aurora A/BRCA1 = complex of Aurora A (AURKA), BRCA1 {O-phospho-L-serine at 308}
Evidence (PubMed): 14990569
Leads to: G2/M transition of mitotic cell cycle

Step 16. Complex assembly
Inputs: Aurora A (AURKA) + RasGAP (RASA1)
Outputs: Aurora A/RasGAP
Where:
  Aurora A/RasGAP = complex of RasGAP (RASA1), Aurora A (AURKA) {inactive}
Evidence (PubMed): 11976319
Leads to: step 17

Step 17. Complex assembly
Inputs: Survivin (BIRC5) + Aurora A/RasGAP
Outputs: Aurora A/RasGAP/Survivin
Activators (+): the process G2/M transition of mitotic cell cycle
Where:
  Aurora A/RasGAP/Survivin = complex of Survivin (BIRC5), RasGAP (RASA1), Aurora A (AURKA) {inactive}
Evidence (PubMed): 11976319

Step 18. Complex assembly
Inputs: Ajuba + Aurora A (AURKA)
Outputs: Ajuba/Aurora A
Activators (+): the process G2 phase of mitotic cell cycle
Where:
  Ajuba/Aurora A = complex of Ajuba, Aurora A (AURKA) {active, O-phospho-L-threonine at 288}
Evidence (PubMed): 13678582
Leads to: G2/M transition checkpoint

Step 19. Complex assembly
Inputs: Aurora A (AURKA) + CPEB (CPEB1)
Outputs: Aurora A/CPEB
Activators (+): the process meiosis
Where:
  Aurora A/CPEB = complex of Aurora A (AURKA), CPEB (CPEB1) {O-phospho-L-threonine at 172}
Evidence (PubMed): 14724178, 15966895, 12815066
Leads to: mRNA polyadenylation

Step 20. Complex assembly
Inputs: TACC3 + NDEL1
Outputs: NDEL1/TACC3 [centrosome]
Enzyme or catalyst: Aurora A (AURKA)
Activators (+): the process prophase
Where:
  NDEL1/TACC3 = complex of NDEL1 {O-phospho-L-serine at 251}, TACC3 {O-phospho-L-serine at 347, O-phospho-L-serine at 558}
Evidence (PubMed): 17545617, 17060449, 15687499
Leads to: step 21, regulation of centrosome cycle

Step 21. Complex assembly
Inputs: NDEL1/TACC3 [centrosome] + Aurora A (AURKA)
Outputs: Aurora A/NDEL1/TACC3 [centrosome]
Where:
  Aurora A/NDEL1/TACC3 = complex of NDEL1 {O-phospho-L-serine at 251}, Aurora A (AURKA) {active}, TACC3 {O-phospho-L-serine at 347, O-phospho-L-serine at 558}
Evidence (PubMed): 15687499

Step 22. Complex assembly
Inputs: Aurora A (AURKA) + Antizyme1 (OAZ1)
Outputs: Aurora A/Antizyme1
Enzyme or catalyst: AURKAIP1
Where:
  Aurora A/Antizyme1 = complex of Aurora A (AURKA), Antizyme1 (OAZ1)
Evidence (PubMed): 17452972, 17125467
Leads to: protein catabolic process

Step 23.
Inputs: I kappa B alpha (NFKBIA)
Outputs: I kappa B alpha (NFKBIA) {inactive, O-phospho-L-serine at 32, O-phospho-L-serine at 36}
Enzyme or catalyst: Aurora A (AURKA)
Evidence (PubMed): 17308110
Leads to: step 24

Step 24.
Inputs: I kappa B alpha (NFKBIA) {inactive, O-phospho-L-serine at 32, O-phospho-L-serine at 36}

Step 25.
Inputs: Aurora A (AURKA)
Outputs: Aurora A (AURKA) {inactive, O-phospho-L-serine at 290}
Enzyme or catalyst: GSK3beta [cytoplasm]
Evidence (PubMed): 14724178

Step 26.
Inputs: CDC25B
Outputs: CDC25B {O-phospho-L-serine at 353} [centrosome]
Enzyme or catalyst: Aurora A (AURKA)
Activators (+): the process G2/M transition checkpoint
Evidence (PubMed): 15128871, 16082213

Step 27. Complex assembly
Inputs: Aurora A (AURKA) + GADD45A
Outputs: Aurora A/GADD45A
Where:
  Aurora A/GADD45A = complex of GADD45A, Aurora A (AURKA) {inactive}
Evidence (PubMed): 16772293

Step 28. Transport with reaction
Inputs: Akt1 [cytoplasm]
Outputs: Akt1 {active, O-phospho-L-threonine at 308, O-phospho-L-serine at 473, O4'-phospho-L-tyrosine at 474} [plasma membrane]
Enzyme or catalyst: Aurora A (AURKA)
Evidence (PubMed): 16894566

Step 29.
Inputs: HURP (DLGAP5)
Outputs: HURP (DLGAP5) {O-phospho-L-serine at 627, O-phospho-L-serine at 725, O-phospho-L-serine at 757, O-phospho-L-serine at 830}
Enzyme or catalyst: Aurora A (AURKA)
Evidence (PubMed): 15987997

Members (33): AJUBA, AKT1, ARHGEF7, AURKA, AURKAIP1, AURKB, BIRC5, BRCA1, CDC25B, CENPA, CKAP5, CPEB1, DLGAP5, FZR1, GADD45A, GIT1, GSK3B, KPNA1, KPNB1, MDM2, NDEL1, NFKBIA, OAZ1, PAK1, PPP2R5D, PRKACA, RAN, RASA1, TACC1, TACC3, TDRD7, TP53, TPX2